Pathway figure: Lens Glutathione Homeostasis: Discrepancies and gaps in knowledge standing in the way of novel therapeutic approaches
Paper: Lens Glutathione Homeostasis: Discrepancies and gaps in knowledge standing in the way of novel therapeutic approaches. Xingjun Fan, et al. Exp Eye Res. ;156:103-111. PMC5199622, F1

Caption: (Top panel): Illustration of the lens and its conjunction ocular tissues. The ciliary body with its vascular circulation system continuously produces the aqueous humor that contains both the constituent amino acids for GSH synthesis and GSH/GSSG. It first enters the posterior chamber, then reaches to the anterior aqueous humor and then drains out via trabecular meshwork and Shclemm’s canal. Both ciliary body and retina also produce molecular solute into the vitreous humor to maintain vitreous humor in a more dynamic, and this may also include GSH and GSSG. The lens will then utilize the amino acids, GSH or GSSG supply to maintain its GSH homeostasis via de novo synthesis and uptake, respectively. The pathway with a question marker indicates that it is currently unknown.(Lower left panel): The illustration of lens structure. The anterior of the lens is assembled with monolayer of epithelial cells, and their continuously proliferation and differentiation produce lens fiber cells to form outer and inner cortical fiber layer. The lens nucleus is assembled with the embryonic nucleus and the fetal nucleus. The lens epithelial cells and outer cortical fiber cells have the ability to synthesis GSH, while lens nuclear GSH is completely reliant on transport from outer cortex. The outer cortex has been found possess high concentration of GSH than lens nucleus, though whether this is also true in posterior outer cortex is still unclear.(Lower right panel): Illustration of lens epithelial and outer fiber layer. The epithelial cells are responsible for transporting the constituent amino acids from aqueous humor for GSH synthesis, which is taking place in both epithelial and outer fiber cell layer. The lens epithelial cells may also take up GSH or GSSG from aqueous humor. The high GSH concentration gradient between lens and aqueous humor implicates it might be a carried based transporting mechanisms, though the identity of the transporter is still unknown. The lens fiber cells are enriched with gap junctions, and it has been suggested that gap junction might playing a role in lens nuclear GSH homeostasis.
